Organism: Plasmodium falciparum 3D7
Source: Malaria Parasite Metabolic Pathways (MPMP)

Roles in the map and the genes that fill them:
- 1-Acylglycerol-3-phosphate O-acyltransferase: PF3D7_1444300 (1-acyl-sn-glycerol-3-phosphate acyltransferase, putative)
- Acyl CoA binding protein: PF3D7_0810000 (acyl-CoA binding protein, putative)
- Acyl CoA binding protein: PF3D7_1001100 (acyl-CoA binding protein, isoform 1, ACBP1)
- Acyl CoA binding protein: PF3D7_1001200 (acyl-CoA binding protein, isoform 2, ACBP2)
- Acyl CoA binding protein: PF3D7_1119000 (acyl-CoA-binding protein, putative)
- Acyl CoA binding protein: PF3D7_1477800 (acyl-CoA binding protein)
- Acyl-CoA synthetase: PF3D7_0215000 (acyl-CoA synthetase); PF3D7_0215300 (acyl-CoA synthetase); PF3D7_0301000 (acyl-CoA synthetase); PF3D7_0401900 (acyl-CoA synthetase); PF3D7_0525100 (acyl-CoA synthetase); PF3D7_0619500 (acyl-CoA synthetase); PF3D7_0731600 (acyl-CoA synthetase); PF3D7_1200700 (acyl-CoA synthetase); PF3D7_1238800 (acyl-CoA synthetase); PF3D7_1253400 (acyl-CoA synthetase); PF3D7_1372400 (acyl-CoA synthetase); PF3D7_1479000 (acyl-CoA synthetase)
- Acyl-CoA synthetase: PF3D7_1477900 (acyl-CoA synthetase, pseudogene)
- Cardiolipin synthetase: PF3D7_0609400 (mitochondrial cardiolipin synthase, putative)
- CDP-diacylglycerol-glycerol-3-phosphate 3-phosphatidyltransferase: PF3D7_0820200 (phosphatidylglycerophosphate synthase)
- CDPdiacylglycerol--serine O-phosphatidyltransferase: PF3D7_1366800 (phosphatidylserine synthase, putative)
- choline/ethanolaminephosphotransferase, putative: PF3D7_0628300
- Diacylglycerol kinase: PF3D7_0930500 (diacylglycerol kinase, putative); PF3D7_1471400 (diacylglycerol kinase, putative)
- Diacylglycerol O-acyltransferase: PF3D7_0322300 (diacylglycerol O-acyltransferase)
- esterase, putative: PF3D7_1038900
- Ethanolamine kinase: PF3D7_1124600 (ethanolamine kinase)
- Ethanolamine-phosphate cytidylyltransferase: PF3D7_1347700 (ethanolamine-phosphate cytidylyltransferase)
- Glycerol-3-phosphate O-acyltransferase: PF3D7_1212500 (glycerol-3-phosphate 1-O-acyltransferase)
- Glycerol-3-phosphate O-acyltransferase: PF3D7_1318200 (glycerol-3-phosphate 1-O-acyltransferase, putative)
- Glycerophosphodiester phosphodiesterase: PF3D7_1406300 (glycerophosphodiester phosphodiesterase)
- Lysohospholipase: PF3D7_0102400 (lysophospholipase, putative, pseudogene)
- Lysohospholipase: PF3D7_0702200 (lysophospholipase lpl20)
- Lysohospholipase: PF3D7_0937200 (lysophospholipase, putative); PF3D7_1476800 (lysophospholipase, putative)
- Lysohospholipase: PF3D7_1476700 (lysophospholipase lpl1, lpl1)
- Lysophospholipase: PF3D7_1001400 (exported lipase 1)
- lysophospholipase: PF3D7_1120400 (alpha/beta hydrolase fold domain containing protein, putative)
- patatin-like phospholipase, putative: PF3D7_0209100 (patatin-like phospholipase 1; PNPLA1)
- PE binding protein: PF3D7_0104200 (StAR-related lipid transfer protein)
- PE binding protein: PF3D7_1219700 (raf kinase inhibitor)
- Phosphatidate cytidylyltransferase: PF3D7_1409900 (cytidine diphosphate-diacylglycerol synthase)
- phosphatidylethanolamine-binding protein, putative: PF3D7_0303900
- Phosphatidylserine decarboxylase: PF3D7_0927900 (phosphatidylserine decarboxylase)
- Phospholipase A2: PF3D7_0218600 (patatin-like phospholipase, putative); PF3D7_0924000 (patatin-like phospholipase, putative); PF3D7_1358000 (patatin-like phospholipase, putative)
- Phospholipase C: PF3D7_1013500 (phosphoinositide-specific phospholipase C)
- Phospholipase D: PF3D7_1416300 (n-acyl-phosphatidylethanolamine-hydrolyzing phospholipase d, putative)
- PRELI domain-containing protein, putative: PF3D7_1324400
- Triacylglycerol lipase: PF3D7_0924000 (patatin-like phospholipase, putative)
- Triacylglycerol lipase: PF3D7_1427100 (lipase, putative)

Pathway name: Phosphatidylethanolamine and phosphatidylserine metabolism

Category: Biochemistry > Lipid metabolism
